S-adenosyl-L-methionine biosynthesis in Shigella dysenteriae serotype 1 (strain Sd197)

Class: Amino-acid biosynthesis

Sub-pathway: S-adenosyl-L-methionine from L-methionine
Step 1 of 1: S-adenosylmethionine synthase, gene metK (SDY_3130), UniProt Q32C11, EC 2.5.1.6
  L-methionine + ATP + H2O = S-adenosyl-L-methionine + phosphate + diphosphate [RHEA:21080]
  Cofactors: Mg(2+), K(+)
  Location: Cytoplasm
  Evidence for the pathway: by sequence model
